A tailoring enzyme of natural product biosynthesis.

Organism: Kutzneria sp. 744
Cluster: Kutzneride 1, Kutzneride 2, Kutzneride 3, Kutzneride 4 (MIBiG BGC0000378)
Cofactors: Fe
Single chlorination of carrierbound-S-isoleucine (L-Ile-S-KtzC) in the Kutzneride pathway. UniProt A8CF92 retired. Non Substrate: Allo-isoleucine

Reaction 1: halogenation. Oxygen and carrierprotein KtzC dependent halogenation
  *SC(=O)[C](N)[C](C)CC => *SC(=O)C(N)C(CC)CCl (Single chlorination of L-Isoleucine-S-KtzC) [intermediate]
  reaction SMARTS: [#6:1]-[#6:2]-[#6:3](-[#6:5](-[#6:7](-[#16:9]-[*])=[#8:8])\[#7:6])/[#6:4]>>[#6:1]-[#6:2]-[#6:3](-[#6:5](-[#6:7](-[#16:9]-[*])=[#8:8])\[#7:6])/[#6:4]-[Cl]
  evidence: Heterologous expression, In vitro assay; doi:10.1021/ja8064667

References: doi:10.1021/ja8064667

The enzyme is KtzD, Nonheme halogenase (MITE MITE0000418; uniprot UPI00015D3A82, genpept ABV56584.1).